SELL (selectin L)
Signalling relations curated in SPIKE. Organism: Homo sapiens.

- Upstream: FOXO1 regulates (effect not stated) SELL by transcription regulation [Fabre 2008, PMID 18713968]